IFT57
Organism: Homo sapiens
Identifier: Q9NWB7
Protein name: Intraflagellar transport protein 57 homolog

Regulation collected from pathway and interaction resources:
- HIP1 (Huntingtin-interacting protein 1) acts on IFT57 [HPRD, Lit-BM-17, SPIKE; PMID 11788820]
- AR (Androgen receptor) regulates transcription of IFT57 [HTRIdb; PMID 20610535]
- FOXP3 (Forkhead box protein P3) regulates transcription of IFT57 [HTRIdb; PMID 20554955]
- Binding partners, no direction known: BLOC1S2 [Lit-BM-17, SPIKE; PMID 18188704]; IFT20 [HINT, HPRD, HuRI; PMID 33961781, 12821668]

Intercellular roles and location: intracellular